Pathway figure: Novel Antimalarial Tetrazoles and Amides Active Against the Hemoglobin Degradation Pathway in Plasmodium falciparum
Paper: Novel Antimalarial Tetrazoles and Amides Active Against the Hemoglobin Degradation Pathway in Plasmodium falciparum. Aloysus Lawong, et al. J Med Chem. ;64(5):2739-2761. PMC7997635, S1

Caption: Synthesis of antimalarial compounds
